An enzyme

[Reaction]
* L-tryptophan + a 5,6,7,8-tetrahydropteridine + O2 = 5-hydroxy-L-tryptophan + a 4a-hydroxy-5,6,7,8-tetrahydropteridine

[Reactions in KEGG]
* Tetrahydrobiopterin + L-Tryptophan + Oxygen <=> 5-Hydroxy-L-tryptophan + Dihydrobiopterin + H2O (R01814)
* L-Tryptophan + Tetrahydrobiopterin + Oxygen <=> 5-Hydroxy-L-tryptophan + 4a-Hydroxytetrahydrobiopterin (R07213)
* L-Tryptophan + Tetrahydropteridine + Oxygen <=> 5-Hydroxy-L-tryptophan + 4a-Hydroxy-5,6,7,8-tetrahydropteridine (R12542)

[Substrates]
* L-tryptophan; 5,6,7,8-tetrahydropteridine; O2

[Products]
* 5-hydroxy-L-tryptophan; 4a-hydroxy-5,6,7,8-tetrahydropteridine

[Pathways]
* Tryptophan metabolism (map00380)
* Folate biosynthesis (map00790)
* Metabolic pathways (map01100)

This enzyme is tryptophan 5-monooxygenase.
EC 1.14.16.4
Class: Oxidoreductases > Acting on paired donors, with incorporation or reduction of molecular oxygen > With reduced pteridine as one donor, and incorporation of one atom of oxygen into the other donor
Systematic name: L-tryptophan,tetrahydropteridine:oxygen oxidoreductase (5-hydroxylating)
Also called: L-tryptophan hydroxylase; indoleacetic acid-5-hydroxylase; tryptophan 5-hydroxylase; tryptophan hydroxylase

[Comment]
* The active centre contains mononuclear iron(II). The enzyme is activated by phosphorylation, catalysed by a Ca2+-activated protein kinase. The 4a-hydroxytetrahydropteridine formed can dehydrate to 6,7-dihydropteridine, both spontaneously and by the action of EC 4.2.1.96, 4a-hydroxytetrahydrobiopterin dehydratase. The 6,7-dihydropteridine must be enzymically reduced back to tetrahydropteridine, by EC 1.5.1.34, 6,7-dihydropteridine reductase, before it slowly rearranges into the more stable but inactive compound 7,8-dihydropteridine.

[Orthologs]
* tryptophan 5-monooxygenase (TPH1_2, K00502): human TPH2, TPH1

[History]
* EC 1.14.16.4 created 1972, modified 2003, modified 2019

[References]
* Friedman PA et al. Partial purification and characterization of tryptophan hydroxylase from rabbit hindbrain. J Biol Chem 247:4165-73 (1972) PMID:4402511
* Hamon M et al. The role of intraneuronal 5-HT and of tryptophan hydroxylase activation in the control of 5-HT synthesis in rat brain slices incubated in K+-enriched medium. J Neurochem 33:1031-42 (1979) PMID:315449
* Ichiyama A et al. Enzymic studies on the biosynthesis of serotonin in mammalian brain. J Biol Chem 245:1699-709 (1970) PMID:5309585
* Jequier E et al. Further studies on tryptophan hydroxylase in rat brainstem and beef pineal. Biochem Pharmacol 18:1071-81 (1969) PMID:5789774
* Wang L et al. Three-dimensional structure of human tryptophan hydroxylase and its implications for the biosynthesis of the neurotransmitters serotonin and melatonin. Biochemistry 41:12569-74 (2002) PMID:12379098
